N-acylmannosamine 1-dehydrogenase
Rhea reaction RHEA:11540

Enzyme classification: EC 1.1.1.233, N-acylmannosamine 1-dehydrogenase
Equation: an N-acyl-D-mannosamine + NAD(+) = an N-acyl-D-mannosaminolactone + NADH + H(+)
Left side:
- an N-acyl-D-mannosamine [N-acyl-D-mannosamine]: CHEBI:16062; formula C7H12NO6R, charge 0; SMILES *C(=O)N[C@@H](C=O)[C@H](O)[C@@H](O)[C@@H](O)CO
- NAD(+) [NAD(1−)]: CHEBI:57540; formula C21H26N7O14P2, charge -1; SMILES NC(=O)c1ccc[n+]([C@@H]2O[C@H](COP(=O)([O-])OP(=O)([O-])OC[C@H]3O[C@@H](n4cnc5c(N)ncnc54)[C@H](O)[C@@H]3O)[C@@H](O)[C@H]2O)c1
Right side:
- an N-acyl-D-mannosaminolactone [N-acyl-D-mannosaminolactone]: CHEBI:17970; formula C7H10NO6R, charge 0; SMILES [1*]C(=O)N[C@@H]1C(=O)O[C@H](CO)[C@@H](O)[C@@H]1O
- NADH [NADH(2−)]: CHEBI:57945; formula C21H27N7O14P2, charge -2; SMILES NC(=O)C1=CN([C@@H]2O[C@H](COP(=O)([O-])OP(=O)([O-])OC[C@H]3O[C@@H](n4cnc5c(N)ncnc54)[C@H](O)[C@@H]3O)[C@@H](O)[C@H]2O)C=CC1
- H(+) [hydron]: CHEBI:15378; formula H, charge 1; SMILES [H+]
Reaction SMILES (left to right): *C(=O)N[C@@H](C=O)[C@H](O)[C@@H](O)[C@@H](O)CO.NC(=O)C1=CC=C[N+]([C@@H]2O[C@H](COP(=O)([O-])OP(=O)([O-])OC[C@H]3O[C@@H](N4C=NC5=C4N=CN=C5N)[C@H](O)[C@@H]3O)[C@@H](O)[C@H]2O)=C1>>[1*]C(=O)N[C@@H]1C(=O)O[C@H](CO)[C@@H](O)[C@@H]1O.NC(=O)C1=CN([C@@H]2O[C@H](COP(=O)([O-])OP(=O)([O-])OC[C@H]3O[C@@H](N4C=NC5=C4N=CN=C5N)[C@H](O)[C@@H]3O)[C@@H](O)[C@H]2O)C=CC1.[H+]
Status: approved, chemically balanced.
Gene Ontology function: GO:0050123 N-acylmannosamine 1-dehydrogenase activity
Cross-references: MetaCyc N-ACYLMANNOSAMINE-1-DEHYDROGENASE-RXN; KEGG R02651

Enzymes curated in Swiss-Prot (1 proteins, 1 organisms):
- Flavobacterium sp. (strain 141-8): N-acylmannosamine 1-dehydrogenase (P22441)

Literature: PMID:24969681, PMID:1854199, PMID:3240988
